Type: protein family
Organism: Homo sapiens

Curated causal relations that act on it:
1. 3',5'-cyclic AMP (small molecule) increases the expression of [this protein family] (indirect).
  Evidence (PMID 29892818; Homo sapiens; inferred from family member): Dio2 is a cAMP responsive gene. Thus, any signaling pathway or molecule that increases cAMP concentration will stimulate D2 activity.
2. 3,3',5'-triiodothyronine (small molecule) up-regulates the activity of [this protein family] by chemical activation.
  Evidence (PMID 12746313; Homo sapiens, COS cell; inferred from family member): Human type III iodothyronine deiodinase (D3) catalyzes the conversion of T(4) to rT(3) and of T(3) to 3, 3'-diiodothyronine (T2) by inner-ring deiodination. Like types I and II iodothyronine deiodinases, D3 protein contains selenocysteine (SeC) in the highly conserved core catalytic center at amino acid position 144.
3. FOXO3 (Forkhead box protein O3) increases the expression of [this protein family] by transcriptional regulation (indirect).
  Evidence (PMID 20978344; inferred from family member): Forkhead box O3 (FoxO3) was identified as a key molecule inducing D2 expression and thereby increasing intracellular T3 production. Accordingly, FoxO3-depleted primary myoblasts also had a differentiation deficit that could be rescued by high levels of T3.
4. 6-propyl-2-thiouracil (small molecule) down-regulates the activity of [this protein family] by chemical inhibition.
  Evidence (PMID 27347897; Homo sapiens, thyroid gland; inferred from family member): The activity of D1 but not D2 or D3 is inhibited by 6n-propylthiouracil (PTU).
5. IFNG (Interferon gamma) represses the expression of [this protein family] by transcriptional regulation (indirect).
  Evidence (PMID 9397972; Rattus norvegicus; inferred from family member): From the results in Figs. 1-3, it is clear that several cytokines reduce the expression of 5'-DI mRNA and enzymatic activity in FRTL-5 cells grown in TSH-containing medium. These include TNF-a, IL-lb and INF-g but not TGF-b.
  Evidence (PMID 9397972; Rattus norvegicus; inferred from family member): From the results in Figs. 1-3, it is clear that several cytokines reduce the expression of 5'-DI mRNA and enzymatic activity in FRTL-5 cells. These include TNF-a, IL-lb and INF-y.
6. IL1B (Interleukin-1 beta) represses the expression of [this protein family] by transcriptional regulation (indirect).
  Evidence (PMID 9397972; Rattus norvegicus; inferred from family member): From the results in Figs. 1-3, it is clear that several cytokines reduce the expression of 5'-DI mRNA and enzymatic activity in FRTL-5 cells grown in TSH-containing medium. These include TNF-a, IL-lb and INF-g but not TGF-b.
  Evidence (PMID 9397972; Rattus norvegicus; inferred from family member): From the results in Figs. 1-3, it is clear that several cytokines reduce the expression of 5'-DI mRNA and enzymatic activity in FRTL-5 cells. These include TNF-a, IL-lb and INF-y.
7. TNF (Tumor necrosis factor) represses the expression of [this protein family] by transcriptional regulation (indirect).
  Evidence (PMID 9397972; Rattus norvegicus; inferred from family member): From the results in Figs. 1-3, it is clear that several cytokines reduce the expression of 5'-DI mRNA and enzymatic activity in FRTL-5 cells grown in TSH-containing medium. These include TNF-a, IL-lb and INF-g but not TGF-b.
  Evidence (PMID 9397972; Rattus norvegicus; inferred from family member): From the results in Figs. 1-3, it is clear that several cytokines reduce the expression of 5'-DI mRNA and enzymatic activity in FRTL-5 cells. These include TNF-a, IL-lb and INF-y.
8. UBE2G2 (Ubiquitin-conjugating enzyme E2 G2) destabilizes [this protein family] by ubiquitination.
  Evidence (PMID 29892818; Homo sapiens, thyroid gland; inferred from family member): ER residency places D2 physically close to an array of proteins that interact and modify the D2 molecule via ubiquitination and targeting to the proteasomal system, explaining its relatively short half-life. Both ubiquitin conjugases UBC6 and or UBC7 interact with D2 and support D2 ubiquitination. Two Lys residues in D2 are involved in this process, K237 and K244.
9. UBE2J1 (Ubiquitin-conjugating enzyme E2 J1) destabilizes [this protein family] by ubiquitination.
  Evidence (PMID 29892818; Homo sapiens, thyroid gland; inferred from family member): ER residency places D2 physically close to an array of proteins that interact and modify the D2 molecule via ubiquitination and targeting to the proteasomal system, explaining its relatively short half-life. Both ubiquitin conjugases UBC6 and or UBC7 interact with D2 and support D2 ubiquitination. Two Lys residues in D2 are involved in this process, K237 and K244.

Regulated entity: DIO
Identifier: SIGNOR-PF83
Members: DIO1, DIO3, DIO2